Sodium octanoate (cpd30664) in ModelSEED biochemistry

Formed in:
- Sodium octanoate [inside] <=> Sodium octanoate [outside] (rxn39168)